RHEA:23844: sedoheptulokinase

Enzyme classification: EC 2.7.1.14, sedoheptulokinase
Equation: sedoheptulose + ATP = D-sedoheptulose 7-phosphate + ADP + H(+)
Left side:
- sedoheptulose: CHEBI:16802; formula C7H14O7, charge 0; SMILES O=C(CO)[C@@H](O)[C@H](O)[C@H](O)[C@H](O)CO
- ATP [ATP(4−)]: CHEBI:30616; formula C10H12N5O13P3, charge -4; SMILES Nc1ncnc2c1ncn2[C@@H]1O[C@H](COP(=O)([O-])OP(=O)([O-])OP(=O)([O-])[O-])[C@@H](O)[C@H]1O
Right side:
- D-sedoheptulose 7-phosphate [sedoheptulose 7-phosphate(2−)]: CHEBI:57483; formula C7H13O10P, charge -2; SMILES O=C(CO)[C@@H](O)[C@H](O)[C@H](O)[C@H](O)COP(=O)([O-])[O-]
- ADP [ADP(3−)]: CHEBI:456216; formula C10H12N5O10P2, charge -3; SMILES Nc1ncnc2c1ncn2[C@@H]1O[C@H](COP(=O)([O-])OP(=O)([O-])[O-])[C@@H](O)[C@H]1O
- H(+) [hydron]: CHEBI:15378; formula H, charge 1; SMILES [H+]
Reaction SMILES (left to right): O=C(CO)[C@@H](O)[C@H](O)[C@H](O)[C@H](O)CO.NC1=NC=NC2=C1N=CN2[C@@H]1O[C@H](COP(=O)([O-])OP(=O)([O-])OP(=O)([O-])[O-])[C@@H](O)[C@H]1O>>O=C(CO)[C@@H](O)[C@H](O)[C@H](O)[C@H](O)COP(=O)([O-])[O-].NC1=NC=NC2=C1N=CN2[C@@H]1O[C@H](COP(=O)([O-])OP(=O)([O-])[O-])[C@@H](O)[C@H]1O.[H+]
Status: approved, chemically balanced.
Gene Ontology function: GO:0050277 sedoheptulokinase activity
Cross-references: Reactome R-HSA-8959719.4; KEGG R01844; MetaCyc SEDOHEPTULOKINASE-RXN

Enzymes curated in Swiss-Prot (2 proteins, 2 organisms):
- Homo sapiens (Human): SHPK, Sedoheptulokinase (Q9UHJ6; experimental; PMID:18186520)
- Mus musculus (Mouse): Shpk, Sedoheptulokinase (Q9D5J6; experimental; PMID:22682222)

Literature: PMID:22682222, PMID:18186520
